# mmu-miR-466p-3p

Organism: Mus musculus
Source: miRTarBase
Content: experimentally tested microRNA to target interactions; genes are those of the organism named

Weak evidence from HITS-CLIP, PMID 19536157 (3):
Nras Tas1r3 Tdrd1

Weak evidence from HITS-CLIP, PMID 21258322 (18):
Sass6, Sumf2, Nanog, Pnpla3, Dzank1, Lhfpl4, Prr23a3, Gmeb1, Kcnk6, Zfp963, Bpifc, Slc16a10, Fbxl14, Ubac1, Zfp113, Nacc2, Bsn, Gas2l3

Weak evidence from HITS-CLIP, PMID 23142080 (10):
- Acvr2a (activin receptor IIA)
- Atp2b1 (ATPase, Ca++ transporting, plasma membrane 1)
- Cd28 (CD28 antigen)
- Csnk1g3 (casein kinase 1, gamma 3)
- Fhdc1 (FH2 domain containing 1)
- Maml3 (mastermind like transcriptional coactivator 3)
- Map3k1 (mitogen-activated protein kinase kinase kinase 1)
- Prok2 (prokineticin 2)
- Rbm47 (RNA binding motif protein 47)
- Tbc1d22b (TBC1 domain family, member 22B)

Weak evidence from HITS-CLIP, PMID 23597149 (9):
Acot11, Chek1, E2f1, Fam169b, Psd3, Slc25a46, Ss18l1, Stxbp6, Tbc1d13

Weak evidence from HITS-CLIP, PMID 25083871 (105):
- 1110059G10Rik (RIKEN cDNA 1110059G10 gene)
- Srgap3 (SLIT-ROBO Rho GTPase activating protein 3)
- Slc9d1 (solute carrier family 9 member D1)
- Ephb3 (Eph receptor B3)
- Fbxo45 (F-box protein 45)
- Etfbkmt (electron transfer flavoprotein beta subunit lysine methyltransferase)
- Zfp608 (zinc finger protein 608)
- Tpte (transmembrane phosphatase with tensin homology)
- Gabra2 (gamma-aminobutyric acid type A receptor subunit alpha 2)
- Arl15 (ADP-ribosylation factor-like 15)
- Iws1 (IWS1, SUPT6 interacting protein)
- Prkci (protein kinase C, iota)
- B3gnt2 (UDP-GlcNAc:betaGal beta-1,3-N-acetylglucosaminyltransferase 2)
- Ttll7 (tubulin tyrosine ligase-like family, member 7)
- Nxpe3 (neurexophilin and PC-esterase domain family, member 3)
- Csrnp3 (cysteine-serine-rich nuclear protein 3)
- Zfp941 (zinc finger protein 941)
- Iars2 (isoleucine-tRNA synthetase 2, mitochondrial)
- Pik3ca (phosphatidylinositol-4,5-bisphosphate 3-kinase catalytic subunit alpha)
- Pdxk (pyridoxal (pyridoxine, vitamin B6) kinase)
- Plxna1 (plexin A1)
- Ccdc138 (coiled-coil domain containing 138)
- Zscan4c (zinc finger and SCAN domain containing 4C)
- Piwil2 (piwi-like RNA-mediated gene silencing 2)
- Pitpnb (phosphatidylinositol transfer protein, beta)
- Actr10 (ARP10 actin-related protein 10)
- Tnrc6b (trinucleotide repeat containing 6b)
- Lrrc75b (leucine rich repeat containing 75B)
- Rps3 (ribosomal protein S3)
- Akirin2 (akirin 2)
- Pgm2l1 (phosphoglucomutase 2-like 1)
- Ado (2-aminoethanethiol dioxygenase)
- Chic1 (cysteine-rich hydrophobic domain 1)
- Atp7a (ATPase, copper transporting, alpha polypeptide)
- Zbtb39 (zinc finger and BTB domain containing 39)
- Snx27 (sorting nexin family member 27)
- B3galnt1 (UDP-GalNAc:betaGlcNAc beta 1,3-galactosaminyltransferase, polypeptide 1)
- Akap7 (A kinase anchor protein 7)
- Slc41a3 (solute carrier family 41, member 3)
- Zfp446 (zinc finger protein 446)
- Slc35d2 (solute carrier family 35, member D2)
- Plag1 (pleiomorphic adenoma gene 1)
- Htt (huntingtin)
- Uty (ubiquitously transcribed tetratricopeptide repeat containing, Y-linked)
- Gfod1 (glucose-fructose oxidoreductase domain containing 1)
- Dstyk (dual serine/threonine and tyrosine protein kinase)
- Gabpb2 (GA repeat binding protein, beta 2)
- Haus2 (HAUS augmin-like complex, subunit 2)
- Il15ra (interleukin 15 receptor, alpha chain)
- Tlr4 (toll-like receptor 4)
- Cwf19l2 (CWF19 like cell cycle control factor 2)
- Pofut1 (protein O-fucosyltransferase 1)
- Ybey (ybeY metallopeptidase)
- Ptpn3 (protein tyrosine phosphatase, non-receptor type 3)
- Sfxn4 (sideroflexin 4)
- Cdk19 (cyclin dependent kinase 19)
- Nrxn3 (neurexin III)
- Lair1 (leukocyte-associated Ig-like receptor 1)
- AI429214 (expressed sequence AI429214)
- Trhr (thyrotropin releasing hormone receptor)
- Grhl3 (grainyhead like transcription factor 3)
- Tigd5 (tigger transposable element derived 5)
- Cpd (carboxypeptidase D)
- Prl5a1 (prolactin family 5, subfamily a, member 1)
- Tmem200a (transmembrane protein 200A)
- Uqcc4 (ubiquinol-cytochrome c reductase complex assembly factor 4)
- Lcn5 (lipocalin 5)
- Wdr5 (WD repeat domain 5)
- Rufy2 (RUN and FYVE domain-containing 2)
- Zfp874b (zinc finger protein 874b)
- Prpf18 (pre-mRNA processing factor 18)
- Rasa2 (RAS p21 protein activator 2)
- Cysltr1 (cysteinyl leukotriene receptor 1)
- Nutm2 (NUT family member 2)
- Satb2 (special AT-rich sequence binding protein 2)
- Klf8 (Kruppel-like transcription factor 8)
- Sec23ip (Sec23 interacting protein)
- Ptdss1 (phosphatidylserine synthase 1)
- Zfp760 (zinc finger protein 760)
- Casp8 (caspase 8)
- Tcf21 (transcription factor 21)
- Dpy19l3 (dpy-19 like C-mannosyltransferase 3)
- Zfp354a (zinc finger protein 354A)
- Zfp462 (zinc finger protein 462)
- Rbm41 (RNA binding motif protein 41)
- Wfdc12 (WAP four-disulfide core domain 12)
- Tfam (transcription factor A, mitochondrial)
- Zfp955b (zinc finger protein 955B)
- T2 (brachyury 2)
- Ccdc169 (coiled-coil domain containing 169)
- Rbbp9 (retinoblastoma binding protein 9, serine hydrolase)
- Oip5 (Opa interacting protein 5)
- Mtf1 (metal response element binding transcription factor 1)
- Crp (C-reactive protein, pentraxin-related)
- Slc16a9 (solute carrier family 16 (monocarboxylic acid transporters), member 9)
- Ca5b (carbonic anhydrase 5B)
- Tmem161b (transmembrane protein 161B)
- Cep97 (centrosomal protein 97)
- Zscan4d (zinc finger and SCAN domain containing 4D)
- Strbp (spermatid perinuclear RNA binding protein)
- Rgl1 (ral guanine nucleotide dissociation stimulator,-like 1)
- Loxl3 (lysyl oxidase-like 3)
- Ccpg1 (cell cycle progression 1)
- Ccna2 (cyclin A2)
- A630001G21Rik (RIKEN cDNA A630001G21 gene)
